Pyruvate metabolism in Acinetobacter baumannii ATCC 17978
Subsystem of iACB23LX: Novel high-quality model of A. baumannii ATCC 17978 (BioModels MODEL2309120001), a genome-scale metabolic model of Acinetobacter baumannii ATCC 17978. It holds 24 reactions and 40 genes.

1. Alcohol dehydrogenase (ethanol), EC 1.1.1.1, 1.1.1.71
   Ethanol + NAD+ <=> Acetaldehyde + H+ + NADH  (cytosol)
   Genes: YP_001083493.1 or YP_001085082.1 or YP_001085127.1 or YP_001085717.1
   Rhea 25290, 25291; KEGG R00754; MetaNetX MNXR95725

2. Alcohol dehydrogenase (ethanol, NADP), EC 1.1.1.1, 1.1.1.184, 1.1.1.2, 1.1.1.21, 1.1.1.71
   Ethanol + NADP+ <=> Acetaldehyde + H+ + NADPH  (cytosol)
   Genes: YP_001084817.1
   KEGG R00746; MetaNetX MNXR95726

3. Aldehyde dehydrogenase (acetaldehyde, NAD), EC 1.2.1.3, 1.2.1.5
   Acetaldehyde + H2O + NAD+ => Acetate + 2 H+ + NADH  (cytosol)
   Genes: YP_001083991.1 or YP_001085131.1 or YP_001085472.1
   Rhea 25294, 25295; KEGG R00710; MetaNetX MNXR95749

4. Acetate kinase, EC 2.7.2.1, 2.7.2.15
   Acetate + ATP <=> Acetyl phosphate + ADP  (cytosol)
   Genes: YP_001083539.1
   Rhea 11352, 11353; KEGG R00315; MetaNetX MNXR95269

5. Phosphotransacetylase, EC 2.3.1.8
   Acetyl-CoA + Phosphate <=> Acetyl phosphate + CoA  (cytosol)
   Genes: YP_001083538.1 or YP_001085362.2
   Rhea 19521, 19522; KEGG R00230; MetaNetX MNXR103319

6. Aldehyde dehydrogenase (acetaldehyde, NADP), EC 1.2.1.-, 1.2.1.4, 1.2.1.5
   Acetaldehyde + H2O + NADP+ => Acetate + 2 H+ + NADPH  (cytosol)
   Genes: YP_001083991.1 or YP_001084417.1 or YP_001085131.1 or YP_001085472.1
   Rhea 25298, 25299; KEGG R00711; MetaNetX MNXR95750

7. Fumarase, EC 4.2.1.2
   Fumarate + H2O <=> L-Malate  (cytosol)
   Genes: YP_001083537.1 or YP_001085015.1
   Rhea 12460, 12461; KEGG R01082; MetaNetX MNXR99705

8. (S)-Malate:(acceptor) oxidoreductase, EC 1.1.5.4
   FAD + L-Malate => FADH2 + Oxaloacetate + 2 H+  (cytosol)
   Genes: YP_001083957.2
   Rhea 31291, 31292; KEGG R01257; MetaNetX MNXR97508

9. Malate dehydrogenase, EC 1.1.1.299, 1.1.1.37
   L-Malate + NAD+ <=> H+ + NADH + Oxaloacetate  (cytosol)
   Genes: YP_001086024.1
   Rhea 21432, 21433; KEGG R00342; MetaNetX MNXR101439

10. Phosphoenolpyruvate carboxykinase (GTP), EC 4.1.1.32
   GTP + Oxaloacetate => CO2 + GDP + Phosphoenolpyruvate  (cytosol)
   Genes: YP_001085686.1
   Rhea 10388, 10389; KEGG R00431; MetaNetX MNXR102487

11. Phosphoenolpyruvate carboxylase, EC 4.1.1.31
   CO2 + H2O + Phosphoenolpyruvate => H+ + Oxaloacetate + Phosphate  (cytosol)
   Genes: YP_001086440.1
   Rhea 23072, 23073; KEGG R00345; MetaNetX MNXR103096

12. Pyruvate kinase, EC 2.7.1.40
   ADP + H+ + Phosphoenolpyruvate => ATP + Pyruvate  (cytosol)
   Genes: YP_001083580.1
   Rhea 18157, 18158; KEGG R00200; MetaNetX MNXR103371

13. D-lactate dehydrogenase, EC 1.1.1.28
   D-Lactate + NAD+ <=> H+ + NADH + Pyruvate  (cytosol)
   Genes: YP_001083167.1
   Rhea 16369, 16370; KEGG R00704; MetaNetX MNXR101037

14. L-lactate dehydrogenase, EC 1.1.1.27
   L-Lactate + NAD+ <=> H+ + NADH + Pyruvate  (cytosol)
   Genes: YP_001083166.1
   Rhea 23444, 23445; KEGG R00703; MetaNetX MNXR101040

15. Phosphoenolpyruvate synthase, EC 2.7.9.2
   ATP + H2O + Pyruvate => AMP + 2 H+ + Phosphoenolpyruvate + Phosphate  (cytosol)
   Genes: YP_001085193.1
   Rhea 11364, 11365; KEGG R00199; MetaNetX MNXR103140

16. Malic enzyme (NAD), EC 1.1.1.38, 1.1.1.39
   L-Malate + NAD+ => CO2 + NADH + Pyruvate  (cytosol)
   Genes: YP_001083225.2 or YP_001085362.2
   Rhea 12653, 12654; KEGG R00214; MetaNetX MNXR101446

17. Malic enzyme (NADP), EC 1.1.1.40
   L-Malate + NADP+ => CO2 + NADPH + Pyruvate  (cytosol)
   Genes: YP_001083225.2 or YP_001085362.2
   Rhea 18253, 18254; KEGG R00216; MetaNetX MNXR101443

18. Pyruvate dehydrogenase (dihydrolipoamide) reversible, EC 2.3.1.12, 2.3.1.168
   S-Acetyldihydrolipoamide + CoA <=> Acetyl-CoA + Dihydrolipoamide  (cytosol)
   Genes: YP_001084730.1 or YP_001086318.1
   KEGG R02569; MetaNetX MNXR102430

19. Acetyl-CoA C-acetyltransferase, EC 2.3.1.9
   2 Acetyl-CoA <=> Acetoacetyl-CoA + CoA  (cytosol)
   Genes: YP_001084758.1 or YP_001085850.1 or YP_001085860.1
   Rhea 21036, 21037; KEGG R00238; MetaNetX MNXR95194

20. Acetyl-CoA carboxylase, EC 6.4.1.2
   Acetyl-CoA + ATP + Bicarbonate => ADP + H+ + Malonyl CoA + Phosphate  (cytosol)
   Genes: YP_001085040.1 or (YP_001083659.1 and YP_001084300.1) or (YP_001083659.1 and YP_001084403.1) or (YP_001083659.1 and YP_001085040.1) or (YP_001084300.1 and YP_001085039.1) or (YP_001084300.1 and YP_001085040.1) or (YP_001084300.1 and YP_001085877.1) or (YP_001084403.1 and YP_001085039.1) or (YP_001084403.1 and YP_001085040.1) or (YP_001084403.1 and YP_001085877.1) or (YP_001085039.1 and YP_001085040.1) or (YP_001085040.1 and YP_001085877.1)
   Rhea 11308, 11309; KEGG R00742; MetaNetX MNXR95219

21. 2-isopropylmalate synthase, EC 2.3.3.13
   3-Methyl-2-oxobutanoate + Acetyl-CoA + H2O => 3-Carboxy-3-hydroxy-4-methylpentanoate + CoA + H+  (cytosol)
   Genes: YP_001083529.1
   Rhea 21524, 21525; KEGG R01213; MetaNetX MNXR100879

22. Malate synthase, EC 2.3.3.9
   Acetyl-CoA + Glyoxylate + H2O => CoA + H+ + L-Malate  (cytosol)
   Genes: YP_001084630.1
   Rhea 18181, 18182; KEGG R00472; MetaNetX MNXR101347

23. Hydroxyacylglutathione hydrolase, EC 3.1.2.6
   H2O + (R)-S-Lactoylglutathione => Reduced glutathione + H+ + D-Lactate  (cytosol)
   Genes: YP_001084737.1 or YP_001085223.1 or YP_001085779.1
   Rhea 25245, 25246; KEGG R01736; MetaNetX MNXR100353

24. Lactoylglutathione lyase, EC 4.4.1.5
   Reduced glutathione + Methylglyoxal => (R)-S-Lactoylglutathione  (cytosol)
   Genes: YP_001085446.1 or YP_001085779.1
   Rhea 19069, 19070; KEGG R02530; MetaNetX MNXR100355

Genes: YP_001084758.1, YP_001085850.1, YP_001085860.1, YP_001085040.1, YP_001083659.1, YP_001084300.1, YP_001084403.1, YP_001085039.1, YP_001085877.1, YP_001083539.1, YP_001083493.1, YP_001085082.1, YP_001085127.1, YP_001085717.1, YP_001084817.1, YP_001083991.1, YP_001085131.1, YP_001085472.1, YP_001084417.1, YP_001083957.2, YP_001083537.1, YP_001085015.1, YP_001084737.1, YP_001085223.1, YP_001085779.1, YP_001083529.1, YP_001083167.1, YP_001083166.1, YP_001085446.1, YP_001084630.1, YP_001086024.1, YP_001083225.2, YP_001085362.2, YP_001084730.1, YP_001086318.1, YP_001085686.1, YP_001086440.1, YP_001085193.1, YP_001083538.1, YP_001083580.1